2,3-Dihydroxycarbamazepine (cpd16407) in ModelSEED biochemistry

formula C15H12N2O3, charge 0, mass 268.0; SMILES NC(=O)N1c2ccccc2C=Cc2cc(O)c(O)cc21; InChIKey YITIUNLDWDJVSI-UHFFFAOYSA-N

KEGG C16603

Formed in:
- 3-Hydroxycarbamazepine => 2,3-Dihydroxycarbamazepine (rxn11843)
- 2-Hydroxycarbamazepine => 2,3-Dihydroxycarbamazepine (rxn11848)
Consumed in:
- 2,3-Dihydroxycarbamazepine => 2 H+ + Carbamazepine-o-quinone (rxn11844)